Equation: cholesterol + AH2 + O2 = 25-hydroxycholesterol + A + H2O
Left side:
- cholesterol: CHEBI:16113; formula C27H46O, charge 0; SMILES CC(C)CCC[C@@H](C)[C@H]1CC[C@H]2[C@@H]3CC=C4C[C@@H](O)CC[C@]4(C)[C@H]3CC[C@]12C
- AH2 [hydrogen donor]: CHEBI:17499; formula H2R, charge 0; SMILES [H]*[H]
- O2 [dioxygen]: CHEBI:15379; formula O2, charge 0; SMILES O=O
Right side:
- 25-hydroxycholesterol: CHEBI:42977; formula C27H46O2, charge 0; SMILES C[C@H](CCCC(C)(C)O)[C@H]1CC[C@H]2[C@@H]3CC=C4C[C@@H](O)CC[C@]4(C)[C@H]3CC[C@]12C
- A [hydrogen acceptor]: CHEBI:13193; formula R, charge 0; SMILES *
- H2O [water]: CHEBI:15377; formula H2O, charge 0; SMILES O
Reaction SMILES (left to right): [H][C@@]12C/C=C3/C[C@@H](O)CC[C@]3(C)[C@@]1([H])CC[C@@]1(C)[C@@]2([H])CC[C@]1([H])[C@H](C)CCCC(C)C.[H]*[H].O=O>>[H][C@@]12C/C=C3/C[C@@H](O)CC[C@]3(C)[C@@]1([H])CC[C@@]1(C)[C@@]2([H])CC[C@]1([H])[C@H](C)CCCC(C)(C)O.*.[H]O[H]
Status: approved, chemically balanced.
General form of 1 reaction(s):
- cholesterol + NADPH + O2 + H(+) = 25-hydroxycholesterol + NADP(+) + H2O (RHEA:46132)

Enzymes curated in Swiss-Prot (5 proteins, 5 organisms):
- Homo sapiens (Human): CH25H (O95992; physiological direction left-to-right; experimental; PMID:33239446, PMID:9852097)
- Mus musculus (Mouse): Ch25h (Q9Z0F5; physiological direction left-to-right; experimental; PMID:9852097)
- Danio rerio (Zebrafish) (Brachydanio rerio): ch25h (Q5PRC0; physiological direction left-to-right; by similarity)
- Rattus norvegicus (Rat): Ch25h (Q4QQV7; physiological direction left-to-right; by similarity)
- Sus scrofa (Pig): CH25H (Q4G1G8; physiological direction left-to-right; by similarity)

Literature: PMID:11967195, PMID:9852097, PMID:12390873, PMID:12543708

Enzyme classification: EC 1.14.99.38, cholesterol 25-monooxygenase
Gene Ontology function: GO:0001567 cholesterol 25-hydroxylase activity
Cross-references: MetaCyc 1.14.99.38-RXN; KEGG R07218
Rhea entry RHEA:21104.
